Caption: Proposed biosynthetic pathway of phytoalexin in rice and GA biosynthetic pathway. The biosynthetic pathways of gibberellins (open arrows) and diterpene phytoalexins (solid arrows) are shown. Dashed arrows indicate multiple enzymatic reactions. The products of the biosyntheses, including momilactones, phytocassanes and oryzalexin S, could be analyzed by LC–MS/MS, whereas the hydrocarbon and its oxide (indicated by box) are usually analyzed by GC–MS.
Paper: Analysis of ent-kaurenoic acid by ultra-performance liquid chromatography-tandem mass spectrometry. Sho Miyazaki, et al. Biochem Biophys Rep. 2015 Jul;2:103-107. PMC5668645, F1
Pathway figure: Proposed biosynthetic pathway of phytoalexin in rice and GA biosynthetic pathway
